FKRP
Organism: Homo sapiens

Complexes listed under this subunit:
FKRP x4 [PDB; PDB:6kam, PDB:6l7t, PDB:6kal, PDB:6kak, PDB:6kaj, PDB:6l7u, PDB:6kan, PDB:6l7s]
Fukutin-FKRP-TMEM5 multienzyme complex: FKTN, FKRP, RXYLT1 [ComplexPortal; PMID 29477842, 14755292]